Reaction: N Acetyl D galactosamine 6 phosphate (MNXM1107575) = alpha-D-tagatopyranose 1-phosphate (MNXM731056)
Not balanced or not checked.

The same reaction in each source database:
- BiGG: D-Tagatose 6-phosphate = N Acetyl D galactosamine 6 phosphate C8H16NO9P

Names: Galactosamine-6-phosphate isomerase

Source identifiers: BiGG ACGAL6PI
MetaNetX MNXR95235
